# CRL4-DCAF17 E3 ubiquitin ligase complex, CUL4B variant
Organism: Homo sapiens
Complex Portal accession: CPX-2416
Also called: (CRL4)DCAF17 complex
Assembly: Heterotetramer

E3 ubiquitin ligase which catalyzes the transfer of ubiquitin from an E2 enzyme to a substrate bound to a substrate receptor DCAF17. The complex is potentially active in regulating spermatogenesis.

Properties: The cullin protein (CUL4A/B) acts as an assembly factor that provides a scaffold for assembly of a RING box-domain protein (RBX1), the adaptor protein (DDB1) and a substrate receptor known as a DCAFs (DDB1 and Cullin4-Associated Factor) recruited by DDB1 which in turn recognize specific substrate proteins for ubiquitination. DDB1 uses one of its three beta-propeller domains to anchor to the N-terminal region of CUL4 whilst the other two form an interwoven double-propeller U-shaped fold which provide a binding surface for DCAF proteins.

Gene Ontology: spermatogenesis (GO:0007283); Cul4B-RING E3 ubiquitin ligase complex (GO:0031465); ubiquitin binding (GO:0043130); ubiquitin protein ligase activity (GO:0061630)

Components:
1. RBX1 (E3 ubiquitin-protein ligase RBX1, UniProt P62877), 1 copy
2. CUL4B (Cullin-4B, UniProt Q13620), 1 copy
3. DDB1 (DNA damage-binding protein 1, UniProt Q16531), 1 copy
4. DCAF17 (DDB1- and CUL4-associated factor 17, UniProt Q5H9S7), 1 copy

EC: 2.3.2.27
Evidence: biological system reconstruction evidence based on inference from background scientific knowledge used in manual assertion (ECO:0005547)
References: PMID 16949367, PMID 29907856